Ortholog: cyanide dihydratase
KEGG ortholog K18282
Symbol: cynD
EC: 3.5.5.-

Reactions catalysed
Hydrogen cyanide + 2 H2O <=> Ammonia + Formate (R00152)

Pathways
Cyanoamino acid metabolism (map00460)
Metabolic pathways (map01100)

Cross-references
COG: COG0388

References
Jandhyala D et al. CynD, the cyanide dihydratase from Bacillus pumilus: gene cloning and structural studies. Appl Environ Microbiol 69:4794-805 (2003) doi:10.1128/AEM.69.8.4794-4805.2003
